alpha-D-Rha4NFo-(1->3)-alpha-D-Man-(1->3)-alpha-D-Man-(1->3)-beta-D-QuiNAc-PP-Und (cpd47419) in ModelSEED biochemistry

formula C82H134N2O25P2, charge -2, mass 1609.906; SMILES CC(=O)N[C@H]1[C@@H](OP(=O)([O-])OP(=O)([O-])OC/C=C(/C)CC/C=C(/C)CC/C=C(/C)CC/C=C(/C)CC/C=C(/C)CC/C=C(/C)CC/C=C(/C)CC/C=C(/C)CC/C=C(\C)CC/C=C(\C)CCC=C(C)C)O[C@H](C)[C@@H](O)[C@@H]1O[C@H]1O[C@H](CO)[C@@H](O)[C@H](O[C@H]2O[C@H](CO)[C@@H](O)[C@H](O[C@H]3O[C@H](C)[C@@H](NC=O)[C@H](O)[C@@H]3O)[C@@H]2O)[C@@H]1O; InChIKey LGIWDNCKVQXHLX-FOFIHUHRSA-L

Synonyms: N-formyl-alpha-D-perosaminyl-(1->3)-alpha-D-mannosyl-(1->3)-alpha-D-mannosyl-(1->3)-N-acetyl-alpha-D-quinovosaminyl-diphospho-ditrans,octacis-undecaprenol

MetaCyc CPD2B4Q-8

Formed in:
- GDP-N-formyl-alpha-D-perosamine + alpha-D-Man-(1->3)-alpha-D-Man-(1->3)-beta-D-QuiNAc-PP-Und <=> GDP + H+ + alpha-D-Rha4NFo-(1->3)-alpha-D-Man-(1->3)-alpha-D-Man-(1->3)-beta-D-QuiNAc-PP-Und (rxn60312)
Consumed in:
- GDP-N-formyl-alpha-D-perosamine + alpha-D-Rha4NFo-(1->3)-alpha-D-Man-(1->3)-alpha-D-Man-(1->3)-beta-D-QuiNAc-PP-Und <=> GDP + H+ + alpha-D-Rha4NFo-(1->2)-alpha-D-Rha4NFo-(1->3)-alpha-D-Man-(1->3)-alpha-D-Man-(1->3)-beta-D-QuiNAc-PP-Und (rxn57423)